Phosphates
Phalangeridae, Comparative Toxicogenomics Database, MeSH D010710

Interactions in context:
- chloroacetaldehyde inhibits the reaction [SLC34A1 protein results in increased transport of Phosphates] (PMID 17003823)
- Cyclophosphamide analog inhibits the reaction [SLC34A1 protein results in increased transport of Phosphates] (PMID 17003823)
- hydroperoxyisophosphamide inhibits the reaction [SLC34A1 protein results in increased transport of Phosphates] (PMID 17003823)
- Ifosfamide analog inhibits the reaction [SLC34A1 protein results in increased transport of Phosphates] (PMID 17003823)
